Pathway figure: Sugar, salt, immunity and the cause of primary hypertension
Paper: Sugar, salt, immunity and the cause of primary hypertension. Laura G Sánchez-Lozada, et al. Clin Kidney J. 2023 Aug;16(8):1239-1248. PMC10387395, F2

Caption: Proposed pathogenic mechanism for how fructose could cause primary hypertension. Fructose can be provided directly in the diet (such as from added sugars) or endogenously produced via the polyol pathway from high glycemic foods that provide the substrate, or from high-salt diet or uric acid (from umami foods) that stimulate aldose reductase, the rate-limiting enzyme that converts the glucose to fructose. The net effect of fructose metabolism and elevated intracellular uric acid is the activation of a “survival switch” that drives multiple metabolic responses. However, included in this response is an increase in salt absorption by the gut and kidney, a rise in leptin that activates sympathetic central nervous system, a stimulation of vasopressin with its vasoconstrictive properties, and a uric acid–dependent stimulation of the renin–angiotensin–aldosterone system (RAAS), the stimulation of oxidative stress and a fall in endothelial nitric oxide (NO) availability. Systemic and renal vasoconstriction follow with a rise in blood pressure. Initially this is labile and intermittent, but over time the recurrent ischemia to the kidney stimulates the expression of de novo antigens, HSP70, that induce an autoimmune response that maintains the renal vasoconstriction and elevated blood pressure. The renal vasoconstriction then results in impaired sodium excretion, leading to a rise in salt concentration and a reactivation of the pathway via a positive feedback system which helps maintain the elevation in blood pressure. Other factors, including genetic and congenital factors, can influence this pathway.
